Ortholog: MarR family transcriptional regulator, lower aerobic nicotinate degradation pathway regulator
KEGG ortholog K22296
Symbol: nicR

Functional classification:
* KEGG Orthology (KO) > Brite Hierarchies > Protein families: genetic information processing > Transcription factors
* Transcription factors > Prokaryotic type > Helix-turn-helix > MarR family

Genes in model organisms:
* Pseudomonas aeruginosa PAO1: PA1603

Cross-references:
* COG: COG1846

References:
* Jimenez JI et al. Deciphering the genetic determinants for aerobic nicotinic acid degradation: the nic cluster from Pseudomonas putida KT2440. Proc Natl Acad Sci U S A 105:11329-34 (2008) PMID:18678916
* Jimenez JI et al. A finely tuned regulatory circuit of the nicotinic acid degradation pathway in Pseudomonas putida. Environ Microbiol 13:1718-32 (2011) PMID:21450002
